Module: Ergothioneine biosynthesis, fungi, histidine => ergothioneine
KEGG module M01061
Type: Pathway module

Reaction steps:
1) L-Histidine => Hercynine. L-Histidine + 3 S-Adenosyl-L-methionine + H+ <=> Hercynine + 3 S-Adenosyl-L-homocysteine (R01169, EC 2.1.1.44); catalysed by L-histidine Nalpha-methyltransferase / hercynylcysteine S-oxide synthase (EGT1, K20246).
2) Hercynine => S-(Hercyn-2-yl)-L-cysteine S-oxide. Hercynine + L-Cysteine + Oxygen <=> S-(Hercyn-2-yl)-L-cysteine S-oxide + H2O (R11014, EC 1.21.3.10); catalysed by L-histidine Nalpha-methyltransferase / hercynylcysteine S-oxide synthase (EGT1, K20246).
3) S-(Hercyn-2-yl)-L-cysteine S-oxide => Ergothioneine. S-(Hercyn-2-yl)-L-cysteine S-oxide + Reduced acceptor <=> Ergothioneine + Pyruvate + Ammonia + Acceptor (R11023, EC 4.4.1.36); catalysed by hercynylcysteine S-oxide lyase (EGT2, K20247).

Required orthologs, block by block:
1) L-histidine Nalpha-methyltransferase / hercynylcysteine S-oxide synthase (EGT1, K20246)
2) hercynylcysteine S-oxide lyase (EGT2, K20247)

Logical definition:
K20246 K20247

Pathways:
Histidine metabolism (map00340)
Metabolic pathways (map01100)
Biosynthesis of secondary metabolites (map01110)
